Alb: innate immunity interactions
Curated in InnateDB. Organism: Mus musculus.

- Foxa1 physically associates with Alb promoter (physical association; Alb DNA). chromatin immunoprecipitation assay, hepatoma cell line, PMID 14521963